smg7 (ZFIN:ZDB-GENE-030131-9122)
Organism: Danio rerio
Type: Gene Ontology causal activity model

Annotated activities:
- smg7 acts causally upstream of or within chordate embryonic development [mutant phenotype: PMID 19414594]